An enzyme

## Reaction
[protein]-Npi-phospho-L-histidine + D-mannitol[side 1] = [protein]-L-histidine + D-mannitol 1-phosphate[side 2]

## Reactions in KEGG
Protein N(pi)-phospho-L-histidine + Mannitol <=> Protein histidine + D-Mannitol 1-phosphate (R02704)

## Substrates
[protein]-Npi-phospho-L-histidine; D-mannitol[side 1]

## Products
[protein]-L-histidine; D-mannitol 1-phosphate[side 2]

## Pathways
Fructose and mannose metabolism (map00051)
Metabolic pathways (map01100)

This enzyme is protein-Npi-phosphohistidine---D-mannitol phosphotransferase.
EC 2.7.1.197
Class: Transferases > Transferring phosphorus-containing groups > Phosphotransferases with an alcohol group as acceptor
Systematic name: protein-Npi-phospho-L-histidine:D-mannitol Npi-phosphotransferase
Also called: mtlA (gene name); D-mannitol PTS permease; EIIMtl

## Comment
This enzyme is a component (known as enzyme II) of a phosphoenolpyruvate (PEP)-dependent, sugar transporting phosphotransferase system (PTS). The system, which is found only in prokaryotes, simultaneously transports its substrate from the periplasm or extracellular space into the cytoplasm and phosphorylates it. The phosphate donor, which is shared among the different systems, is a phospho-carrier protein of low molecular mass that has been phosphorylated by EC 2.7.3.9 (phosphoenolpyruvate---protein phosphotransferase). Enzyme II, on the other hand, is specific for a particular substrate, although in some cases alternative substrates can be transported with lower efficiency. The reaction involves a successive transfer of the phosphate group to several amino acids within the enzyme before the final transfer to the substrate.

## Orthologs
mannitol PTS system EIICBA or EIICB component (mtlA, cmtA, K02800): E. coli cmtA, mtlA
mannitol PTS system EIIA component (cmtB, K02798): E. coli cmtB

## History
EC 2.7.1.197 created 1972 as EC 2.7.1.69, part transferred 2016 to EC 2.7.1.197

## References
Jacobson GR et al. Purification of the mannitol-specific enzyme II of the Escherichia coli phosphoenolpyruvate:sugar phosphotransferase system. J Biol Chem 254:249-52 (1979) PMID:368051
Jacobson GR et al. Substrate and phospholipid specificity of the purified mannitol permease of Escherichia coli. J Cell Biochem 23:231-40 (1983) PMID:6427236
Lee CA and Saier MH Jr. Mannitol-specific enzyme II of the bacterial phosphotransferase system. III. The  nucleotide sequence of the permease gene. J Biol Chem 258:10761-7 (1983) PMID:6309813
Elferink MG et al. Functional reconstitution of the purified phosphoenolpyruvate-dependent mannitol-specific transport system of Escherichia coli in phospholipid vesicles:  coupling between transport and phosphorylation. J Bacteriol 172:7119-25 (1990) PMID:2123863
van Weeghel RP et al. Cytoplasmic phosphorylating domain of the mannitol-specific transport protein of  the phosphoenolpyruvate-dependent phosphotransferase system in Escherichia coli:  overexpression, purification, and functional complementation with the mannitol binding domain. Biochemistry 30:9478-85 (1991) PMID:1909895
Boer H et al. Relation between the oligomerization state and the transport and phosphorylation function of the Escherichia coli mannitol transport protein: interaction between mannitol-specific enzyme II monomers studied by complementation of inactive site-directed mutants. Biochemistry 35:12901-8 (1996) PMID:8841134
